2-APB
Type: synthetic organic

Targets:
TRPC1 [TRPC1] (channel blocker, antagonist, non-selective; human; PMID 11301024)
TRPC2 [Trpc2] (channel blocker, antagonist; mouse; PMID 14642279)
TRPC3 [TRPC3] (channel blocker, antagonist, non-selective; pIC50 5.0; human; PMID 15933213)
TRPC4 [TRPC4] (channel blocker, non-selective; human)
TRPC5 [TRPC5] (channel blocker, antagonist, non-selective; pIC50 4.7; human; PMID 15806115)
TRPC6 [TRPC6] (channel blocker, non-selective; human)
TRPC7 [TRPC7] (channel blocker, non-selective; human)
TRPM2 [TRPM2] (channel blocker, antagonist, non-selective; pIC50 6.1; human; PMID 18204483)
TRPM3 [TRPM3] (gating inhibitor, antagonist, non-selective; pIC50 4.0; human; PMID 15806115)
TRPM6 [TRPM6] (activator, agonist, non-selective; pEC50 3.4-3.7; human; Potentiation; PMID 16636202)
TRPM7 [Trpm7] (activator, activation, non-selective; mouse; PMID 16636202)
TRPM7 [Trpm7] (channel blocker, inhibition, non-selective; pIC50 3.8; mouse; Reversible inhibition; PMID 16636202)
TRPM8 [Trpm8] (channel blocker, antagonist, non-selective; pIC50 4.9-5.1; mouse; PMID 15194687, 21964764)
TRPV1 [Trpv1] (activator, agonist; pEC50 3.7-3.9; mouse; PMID 15194687)
TRPV1 [TRPV1] (channel blocker, non-selective; human)
TRPV2 [Trpv2] (activator, agonist, non-selective; pEC50 3.8-3.9; mouse; PMID 15194687, 17673572)
TRPV2 [Trpv2] (activator, non-selective; pEC50 5.0; rat; PMID 17395593, 18550765)
TRPV3 [Trpv3] (activator, full agonist, non-selective; pEC50 4.6; mouse; PMID 15175387)
TRPV6 [TRPV6] (activator, potentiation, non-selective; human)